Curated chemical-gene interactions, Comparative Toxicogenomics Database
Organism: Mus musculus

Interactions in context:
- the compound inhibits the reaction [Lipopolysaccharides results in increased expression of IL1A protein] (PMID 29906493)
- the compound inhibits the reaction [Lipopolysaccharides results in increased expression of IL6 protein] (PMID 29906493)
- [the compound co-treated with iodopravadoline] promotes the reaction [Lipopolysaccharides results in increased expression of TNF protein] (PMID 29906493)

Effects on cell and tissue processes:
- 3-(2-hydroxy-4-(1,1-dimethylheptyl)phenyl)-4-(3-hydroxypropyl)cyclohexanol inhibits the reaction [[the compound co-treated with Lipopolysaccharides] results in increased negative regulation of cell population proliferation], in RAW 264.7 Cells (PMID 29906493)
- iodopravadoline inhibits the reaction [[the compound co-treated with Lipopolysaccharides] results in increased negative regulation of cell population proliferation], in RAW 264.7 Cells (PMID 29906493)
- [the compound co-treated with Lipopolysaccharides] results in increased negative regulation of cell population proliferation, in RAW 264.7 Cells (PMID 29906493)
- the compound results in increased negative regulation of inflammatory response, in RAW 264.7 Cells (PMID 29906493)
- the compound results in increased negative regulation of osteoclast differentiation, in Bone Marrow, Macrophages, Cells, Cultured (PMID 29906493)
- 3-(2-hydroxy-4-(1,1-dimethylheptyl)phenyl)-4-(3-hydroxypropyl)cyclohexanol inhibits the reaction [the compound inhibits the reaction [Lipopolysaccharides results in increased positive regulation of nitric oxide biosynthetic process]], in RAW 264.7 Cells (PMID 29906493)
- AM 281 inhibits the reaction [the compound inhibits the reaction [Lipopolysaccharides results in increased positive regulation of nitric oxide biosynthetic process]], in RAW 264.7 Cells (PMID 29906493)
- iodopravadoline inhibits the reaction [the compound inhibits the reaction [Lipopolysaccharides results in increased positive regulation of nitric oxide biosynthetic process]], in RAW 264.7 Cells (PMID 29906493)
- the compound inhibits the reaction [Lipopolysaccharides results in increased positive regulation of nitric oxide biosynthetic process], in RAW 264.7 Cells (PMID 29906493)
- SR 144528 inhibits the reaction [the compound inhibits the reaction [Lipopolysaccharides results in increased positive regulation of nitric oxide biosynthetic process]], in RAW 264.7 Cells (PMID 29906493)
- 3-(2-hydroxy-4-(1,1-dimethylheptyl)phenyl)-4-(3-hydroxypropyl)cyclohexanol inhibits the reaction [the compound inhibits the reaction [[CSF1 protein co-treated with TNFSF11 protein] results in increased positive regulation of osteoclast differentiation]], in Bone Marrow, Macrophages, Cells, Cultured (PMID 29906493)
- iodopravadoline promotes the reaction [the compound inhibits the reaction [[CSF1 protein co-treated with TNFSF11 protein] results in increased positive regulation of osteoclast differentiation]], in Bone Marrow, Macrophages, Cells, Cultured (PMID 29906493)

Compound: ridaifen-B (MeSH C528171)
